Reaction: NADP(+) + dehydroabietadienol = isopimara-7,15-dienal + NADPH
Not balanced or not checked.
Compounds:
- NADP(+) (MNXM5; chebi:58349), C21H25N7O17P3, charge -3, SMILES NC(=O)C1=CC=C[N+]([C@@H]2O[C@H](COP(=O)([O-])OP(=O)([O-])OC[C@H]3O[C@@H](N4C=NC5=C4N=CN=C5N)[C@H](OP(=O)([O-])[O-])[C@@H]3O)[C@@H](O)[C@H]2O)=C1
- dehydroabietadienol (MNXM738350; metacycM:CPD-8722), C20H30O, charge 0, SMILES CC(C)C1=CC=C2C(=C1)CCC1[C@](C)(CO)CCC[C@]21C
- isopimara-7,15-dienal (MNXM734844; chebi:52485), C20H30O, charge 0, SMILES C=C[C@@]1(C)CC[C@H]2C(=CC[C@@H]3[C@]2(C)CCC[C@@]3(C)C=O)C1
- NADPH (MNXM738702; chebi:57783), C21H26N7O17P3, charge -4, SMILES NC(=O)C1=CN([C@@H]2O[C@H](COP(=O)([O-])OP(=O)([O-])OC[C@H]3O[C@@H](N4C=NC5=C4N=CN=C5N)[C@H](OP(=O)([O-])[O-])[C@@H]3O)[C@@H](O)[C@H]2O)C=CC1

The same reaction in each source database:
- ModelSEED: NADP + H+ + dehydroabietadienol = NADPH + Isopimaradienal

Names: alcohol dehydrogenase [NAD(P)+]; ALCOHOL-DEHYDROGENASE-NADP+-RXN.c.metaexp.CPD-8722_CPD-8728_NADP_NADPH; alcohol dehydrogenase [NAD(P)]; alcohol:NAD(P)+ oxidoreductase; aldehyde reductase (NADPH/NADH); retinal reductase; alcohol dehydrogenase [NAD(P)(+)]
EC numbers: 1.1.1.71 (alcohol dehydrogenase [NAD(P)(+)])
Source identifiers: ModelSEED rxn36290
MetaNetX MNXR181616
